CBX4 (Homo sapiens): relations recorded in PhosphoSitePlus

CBX4 has its phosphorylation controlled by CSNK1A1 [PMID 19276368, 32111827]; HIPK2 [PMID 17018294, 30317550]; MAPK14 [PMID 17018294, 30317550].
CBX4 has its state changed by MAPK14 [PMID 15563468, 17018294, 30317550].